Valbenazine tosylate (USAN)
KEGG drug D10999
Also called: Valbenazine tosilate (JAN); Valbenazine ditosylate; Ingrezza (TN); Dysval (TN)

## Properties
- Formula: C24H38N2O4. (C7H8O3S)2
- Exact mass: 762.3220
- Mol weight: 762.98

## Efficacy
- Neuroleptic, Vesicular monoamine transporter 2 inhibitor

## Targets
- SLC18A2 (VMAT2)

## Pathways of the targets
- Synaptic vesicle cycle (hsa04721)
- Serotonergic synapse (hsa04726)
- Dopaminergic synapse (hsa04728)

## Metabolism
- Enzyme: CYP3A4, CYP3A5; CYP2D6

## Class
- Metabolizing enzyme substrate
- DG01644  CYP2D6 substrate
- DG01633  CYP3A/CYP3A4 substrate
- DG02913  CYP3A4 substrate
- DG02925  CYP3A5 substrate

## Classification
- Anatomical Therapeutic Chemical (ATC) classification > N NERVOUS SYSTEM > N07 OTHER NERVOUS SYSTEM DRUGS > N07X OTHER NERVOUS SYSTEM DRUGS > N07XX Other nervous system drugs > N07XX13 Valbenazine
- USP drug classification > Central Nervous System Agents > Central Nervous System, Other > Valbenazine
- Therapeutic category of drugs in Japan > 1  Agents affecting nervous system and sensory organs > 11  Agents affecting central nervous system > 119  Miscellaneous > 1190  Miscellaneous
- Drug groups > Metabolizing enzyme substrate > DG01644  CYP2D6 substrate > DG02115  Valbenazine
- Drug groups > Metabolizing enzyme substrate > DG01633  CYP3A/CYP3A4 substrate > DG02913  CYP3A4 substrate > DG02115  Valbenazine
- Drug groups > Metabolizing enzyme substrate > DG02925  CYP3A5 substrate > DG02115  Valbenazine
- Target-based classification of drugs > Transporters > Solute carrier family > SLC18 > SLC18A2 (VMAT2)
- New drug approvals in the USA [br08319.html] > New molecular entities and new therapeutic biological products
- New drug approvals in Japan [br08318.html] > Drugs with new active ingredients
- New drug approvals in the USA, Europe and Japan [br08328.html] > Approval dates by FDA, EMA and PMDA
- Drug metabolizing enzymes and transporters [br08309.html] > Drug metabolizing enzymes
- Pharmacogenomic biomarkers [br08341.html] > Polymorphisms and mutations affecting drug response

## Comment
- Treatment of hyperkinetic movement disorders, tardive dyskinesia
- Therapeutic category: 1190
- ATC code: N07XX13
- Chemical structure group: DG02115
- Product (DG02115): D10999<JP/US>

## Cross-references
- CAS: 1639208-54-0
- PubChem: 342581838
